Caption: Glucose and glutamine, the two most abundant extracellular nutrients, contribute carbon for the synthesis of the three major classes of macromolecules (nucleic acids, lipids and proteins) in proliferating tumor cells. Biosynthesis of purines and pyrimidines utilizes ribose 5-phosphate (R5P) produced from diversion of glycolytic intermediates into the oxidative and non-oxidative arms of the pentose phosphate pathway, and nonessential amino acids derived from glucose and glutamine. Fatty acid synthesis, used to produce cellular lipids, requires acetyl-CoA (Ac-CoA), most of which is generated from glucose and transferred from the mitochondria to the cytoplasm via citrate. Protein synthesis requires amino acids, tRNAs and ribosomes (proteins and rRNAs). Both glucose and glutamine are used to generate these molecules. In addition to its role as a carbon source, glutamine also donates nitrogen to nucleotide and amino acid synthesis. Abbreviations: P, phosphate; GA3P, glyceraldehyde 3-phosphate; 3-PG, 3-phosphoglycerate; PRPP, phosphoribosyl pyrophosphate; Mal-CoA, malonyl-CoA.
Paper: Brick by brick: metabolism and tumor cell growth. Ralph J. DeBerardinis, et al. Curr Opin Genet Dev. ;18(1):54-61. PMC2476215, F1
Pathway figure: Brick by brick: metabolism and tumor cell growth
